Relations of Homo sapiens CLTA in Comparative Toxicogenomics Database, through Pathway Commons
Gene-to-gene relations here were derived automatically, often by joining two papers through a shared chemical. They need not mean that one gene acts on the other.

CLTA has its state changed by ABCB1 [PMID 25728017, 28903495]; ALAD [PMID 16341691, 19515364, 20510440, 28903495, 30025905, 30081045]; ALDH2 [PMID 28212632, 28903495]; AQP7 [PMID 11972053, 32406909]; AQP9 [PMID 11972053, 19341753, 32406909]; AS3MT [PMID 28537708, 32406909]; BACH1 [PMID 28903495, 36096218]; CTSL [PMID 23968587, 32406909]; GCLM [PMID 25728017, 28903495]; GSTO1 [PMID 16930657, 32406909]; GSTT1 [PMID 25728017, 28903495]; HECTD4 [PMID 28212632, 28903495]; MT2A [PMID 22005883, 28903495]; MYL2 [PMID 28212632, 28903495]; PNP [PMID 12928150, 19248796, 32406909]; SLC11A2 [PMID 25483413, 28903495]; SLC4A7 [PMID 17687451, 28903495]; SLCO1B1 [PMID 16479312, 32406909]; STIM1 [PMID 24953315, 28903495]; TRPC1 [PMID 24953315, 28903495]; VDR [PMID 19515364, 20692022, 23433214, 28903495].
CLTA is affected by 2,2',4,4'-Tetrabromodiphenyl ether [PMID 31675489]; 2,4,6-tribromophenol [PMID 31675489]; 2,4-dibromophenyl 2,4,6-tribromophenyl ether [PMID 31675489]; 3,3',5,5'-tetrabromobisphenol A [PMID 31675489]; 4,4'-sulfonyldiphenol [PMID 34186270]; Arsenic Trioxide [PMID 20458559]; Bisphenol B [PMID 34186270]; CGP 52608 [PMID 28238834]; Copper [PMID 24690739]; FR900359 [PMID 37730182]; Resveratrol [PMID 24802182]; aristolochic acid A [PMID 33212167]; arsenite(3-) [PMID 32406909]; bisphenol A [PMID 31675489, 34186270]; cobalt dichloride [PMID 19376846]; decabromodiphenyl ether [PMID 31675489]; disodium selenite [PMID 18175754]; disulfiram [PMID 24690739]; gamma-linolenic acid [PMID 20664735]; ivermectin [PMID 32959892]; lead(0) [PMID 19921347, 28903495]; phenylmercury acetate [PMID 26272509]; sunitinib [PMID 31533062]; valproic acid [PMID 23179753, 25979313, 28001369].
CLTA is in a complex with G3BP1; RORA.